(R)-littorine + reduced [NADPH--hemoprotein reductase] + O2 = (2R,3R)-3-hydroxylittorine + oxidized [NADPH--hemoprotein reductase] + H2O + H(+)
Rhea reaction RHEA:85419

Left side:
- (R)-littorine [(R)-littorine(1+)]: CHEBI:234341; formula C17H24NO3, charge 1; SMILES C[NH+]1[C@@H]2CC[C@H]1C[C@@H](OC(=O)[C@H](O)Cc1ccccc1)C2
- reduced [NADPH--hemoprotein reductase]: GENERIC:11964; reactive part FMNH2 (CHEBI:57618)
- O2 [dioxygen]: CHEBI:15379; formula O2, charge 0; SMILES O=O
Right side:
- (2R,3R)-3-hydroxylittorine [(2R,3R)-3-hydroxylittorine(1+)]: CHEBI:234344; formula C17H24NO4, charge 1; SMILES C[NH+]1[C@@H]2CC[C@H]1C[C@@H](OC(=O)[C@H](O)[C@H](O)c1ccccc1)C2
- oxidized [NADPH--hemoprotein reductase]: GENERIC:11965; reactive part FMN (CHEBI:58210)
- H2O [water]: CHEBI:15377; formula H2O, charge 0; SMILES O
- H(+) [hydron]: CHEBI:15378; formula H, charge 1; SMILES [H+]
Reaction SMILES (left to right): C[NH+]1[C@@H]2CC[C@H]1C[C@@H](OC(=O)[C@H](O)CC1=CC=CC=C1)C2.CC1=C(C)C=C2C(=C1)NC1=C(NC(=O)NC1=O)N2C[C@H](O)[C@H](O)[C@H](O)COP(=O)([O-])[O-].O=O>>C[NH+]1[C@@H]2CC[C@H]1C[C@@H](OC(=O)[C@H](O)[C@H](O)C1=CC=CC=C1)C2.CC1=C(C)C=C2C(=C1)/N=C1/C(=O)[N-]C(=O)N=C1N2C[C@H](O)[C@H](O)[C@H](O)COP(=O)([O-])[O-].[H]O[H].[H+]
Status: approved, chemically balanced.
Cross-references: MetaCyc RXN-25197; KEGG R13503

Enzymes curated in Swiss-Prot (2 proteins, 2 organisms):
- Hyoscyamus niger (Black henbane): CYP80F1, Littorine mutase/monooxygenase (Q1A1B0; physiological direction left-to-right; experimental; PMID:16720272)
- Atropa belladonna (Belladonna) (Deadly nightshade): CYP80F1, Littorine mutase/monooxygenase (A0A024CI64; physiological direction left-to-right; by similarity)

Literature: PMID:16720272, PMID:19693762, PMID:18627156
